# bacterial tyrosine kinase
EC 2.7.10.3
Class: Transferases > Transferring phosphorus-containing groups > Protein-tyrosine kinases
Systematic name: ATP:[protein]-L-tyrosine O-phosphotransferase (bacterial-type)
Also called: BY-kinase; bacterial protein tyrosine kinase

Reaction
* ATP + a [protein]-L-tyrosine = ADP + a [protein]-L-tyrosine phosphate

Reactions in KEGG
* ATP + Protein tyrosine <=> ADP + Protein tyrosine phosphate (R02584)

Substrates
* ATP; [protein]-L-tyrosine

Products
* ADP; [protein]-L-tyrosine phosphate

Comment
* This family of enzymes includes most of the bacterial tyrosine kinases. These enzymes do not share sequence or structural homology with eukaryotic tyrosine kinases, and exploit ATP/GTP-binding Walker motifs to catalyse autophosphorylation and substrate phosphorylation on tyrosine. Two subfamilies have been defined: P-type enzymes contain an N-terminal transmembrane portion and an extracellular hairpin loop domain. The intracellular portion comprises the catalytic domain and a tyrosine-rich C-terminal domain that contains the site for autophosphorylation. In F-type enzymes the extracellular transmembrane domain and the intracellular catalytic domain are two independent proteins encoded by two separate genes. The majority of characterized bacterial tyrosine kinases regulate the production and export of capsular and extracellular polysaccharides, but other members are involved in many other functions.

Orthologs
* tyrosine-protein kinase (K25588)
* polysaccharide biosynthesis transport protein (exoP, vpsO, K16554)
* protein-tyrosine kinase (epsB, capB, K00903)
* tyrosine-protein kinase Etk/Wzc (etk-wzc, K16692): E. coli etk, wzc

History
* EC 2.7.10.3 created 2021

References
* Grangeasse C et al. Characterization of a bacterial gene encoding an autophosphorylating protein tyrosine kinase. Gene 204:259-65 (1997) PMID:9434192
* Wugeditsch T et al. Phosphorylation of Wzc, a tyrosine autokinase, is essential for assembly of group 1 capsular polysaccharides in Escherichia coli. J Biol Chem 276:2361-71 (2001) PMID:11053445
* Soulat D et al. Staphylococcus aureus operates protein-tyrosine phosphorylation through a specific mechanism. J Biol Chem 281:14048-56 (2006) PMID:16565080
* Lee DC et al. Structure of Escherichia coli tyrosine kinase Etk reveals a novel activation mechanism. EMBO J 27:1758-66 (2008) PMID:18497741
* Chao JD et al. Microbial protein-tyrosine kinases. J Biol Chem 289:9463-72 (2014) PMID:24554699
